MetaCyc pathway: glycogen biosynthesis II (from UDP-D-Glucose)

7 reactions in ModelSEED biochemistry, ordered through shared intermediates.

1. rxn05800 | UDP-glucose:glycogen 4-alpha-D-glucosyltransferase | UDP => UDP-glucose | EC 2.4.1.11, 2.4.1.12, 2.4.1.168, 2.4.1.183, 2.4.1.34; dG'0 -59.7 +/- 1.6 kcal/mol (dGPredictor)
2. rxn17379 | UDP-glycogen synthase | UDP => UDP-GLUCOSE | EC 2.4.1.11, 2.4.1.12, 2.4.1.168, 2.4.1.34; dG'0 -60.5 +/- 1.8 kcal/mol (dGPredictor)
3. rxn19861 | glycogenin | GLYCOGENIN + UDP-GLUCOSE <=> UDP + H+ + GLUCOSYL-GLYCOGENIN | EC 2.4.1.186
4. rxn24364 | RXN-7667.c | GLUCOSYL-GLYCOGENIN + UDP-GLUCOSE <=> UDP + H+ + (1,4-alpha-D-glucosyl)n-glucosyl glucogenin | EC 2.4.1.186
5. rxn24365 | 1,4-alpha-glucan branching enzyme | POLY-GLUCOSYLATED-GLYCOGENINS <=> Glycogens | EC 2.4.1.18
6. rxn41448 | unnamed reaction | UDP-glucose + GLYCOGENIN <=> UDP + H+ | EC 2.4.1.186
7. rxn45282 | unnamed reaction | UDP-glucose + GLUCOSYL-GLYCOGENIN <=> UDP + H+ + (1,4-alpha-D-glucosyl)n-glucosyl glucogenin

Classes: Glycogen and Starch Biosynthesis; Polysaccharide Biosynthesis; Glycan Biosynthesis; Glycan Pathways; Carbohydrate Biosynthesis

Contains: 1,3-β-D-glucan biosynthesis; cellulose biosynthesis